Reaction: LONG-CHAIN-KETONE + NADP(+) = Enones + NADPH
Not balanced or not checked.

The same reaction in each source database:
- ModelSEED: NADPH + H+ + Enones = NADP + LONG-CHAIN-KETONE

Names: RXN-12267.c
EC numbers: 1.3.1.-
Source identifiers: ModelSEED rxn22729
MetaNetX MNXR176349
